MNXR205859: reaction in the MetaNetX namespace

Reaction: Isocholate [side 1] = Isocholate [side 2]
Mass and charge balanced. Transport between compartments.
Compounds:
- Isocholate (MNXM1560633; vmhM:isochol), C24H40O4, charge 0, SMILES C[C@H](CCC(=O)O)[C@H]1CC[C@H]2C3[C@H](O)C[C@@H]4C[C@@H](O)CCC4(C)[C@H]3CCC12C

The same reaction in each source database:
- VMH ISOCHOLtex: Isocholate [extracellular] => Isocholate [periplasm]
